AraR regulon
Bacillus subtilis 168, DBTBS 4.1

transcriptional regulator (LacI family); negative regulation of the L-arabinose metabolic operon (araABDLMNPQ); alternate gene name: araC, yvbS

Regulator gene: transcriptional repressor of the ara regulon (LacI family)
Factor type: LacI family
Consensus sequence: ATTTGTACGTACAAAT
Positions: relative to the transcription start

Repressed targets (5):
- abnA, arabinan-endo-1,5-alpha-L-arabinase: SigA promoter, site CTATTTTTTTGTCTGTACAAATTACAGCA at -48:-20, Raposo MP, et al. (2004): RG PE SDM
Operon araABDLMNPQ-abfA
  - araA, L-arabinose isomerase: SigA promoter, site ATAAAATTGTTCGTACAAATATTTA at -8:+17, Sa Nogueira & Mota LJ (1997): DB HM; Mota LJ, et al. (1999): FT; SigA promoter, site CATTAGTACGTATCTTTTGTA at +38:+58, Sa Nogueira I & Mota LJ (1997): DB HM; Mota LJ, et al. (1999): FT
- araE, arabinose-related compounds permease: SigA promoter, site ATATTTGTACGTACTAATTA at -6:+14, Sa Nogueira I & Ramos SS (1997): DB HM; Mota LJ, et al. (1999): FT; SigA promoter, site TAATATAAGTACGTACAATTGAAGG at +36:+60, Sa Nogueira I & Ramos SS (1997): DB HM; Mota LJ, et al. (1999): FT
- araR, transcriptional repressor of the ara regulon (LacI family): SigA promoter, site AAATTTGTCCGTATACATTT at -6:+14, Sa Nogueira I & Mota LJ (1997): DB HM; Mota LJ, et al. (1999): FT
- xsa: SigA promoter, site TATAAATACATACGTACAAATATAAAAACAAT at -77:-46, Raposo MP, et al. (2004): RG PE FT; SigA promoter, site GTCGTTGACATGTACGAACATATATAATATGG at -38:-7, Raposo MP, et al. (2004): RG PE FT
